Kinetic measurements of one enzymatic reaction
Meleagris gallopavo: unspecific monooxygenase (EC 1.14.14.1), CYP3A37 (Q1PCR1). Source: Cloning, expression and functional characterization of cytochrome P450 3A37 from turkey liver with high aflatoxin B1 epoxidation activity (PMID 20707407).
  forward direction; tissue liver; rate law Michaelis-Menten; recombinant; pH 7.6, 37 °C; concentration(Nifedipine) 0 to 0.00025 M, Km(Nifedipine) 9.8e-05 ± 1.6e-05 M, Vmax 0.05667 ± 0.004167 mol s^-1 mol^-1
  forward direction; tissue liver; inhibited by Ethynyl estradiol

Reaction: H+ + NADPH + O2 + Nifedipine <-> H2O + NADP+ + Oxidized nifedipine (SABIO-RK)